OR10Q1 (olfactory receptor, family 10, subfamily Q, member 1)
Signalling relations curated in SPIKE. Organism: Homo sapiens.

Member of: Olfactory receptors-F10 (family)